Organism: Rattus norvegicus
Source: PhosphoSitePlus kinase-substrate dataset
Notation: residue and position, then seven residues on each side, with modifiable residues in lower case

Substrates (9):
- Cebpb (CCAAT/enhancer binding protein beta): S64 HERAIDFsPYLEPLA (in vitro, human kinase); T189 SSSsPPGtPSPADAK (in vitro, human kinase)
- Ctnnb1 (catenin beta 1): S45 GATtTAPsLSGkGNP (in vivo, human kinase); S33 QQQSYLDsGIHsGAT (in vivo, human kinase); S37 YLDsGIHsGATtTAP (in vivo, human kinase); T41 GIHsGATtTAPsLSG (in vivo, human kinase); S45 GATtTAPsLSGkGNP (in vitro, mouse kinase); S33 QQQSYLDsGIHsGAT (in vitro, mouse kinase); S37 YLDsGIHsGATtTAP (in vitro, mouse kinase); T41 GIHsGATtTAPsLSG (in vitro, mouse kinase)
- Gorasp1 (golgi reassembly stacking protein 1): S277 EQLPGPGsPGHGTAD (in vitro, mouse kinase)
- Gphn (gephyrin): S283 LSttPsEsPRAQAts (in vitro, human kinase)
- Kcnab2 (potassium voltage-gated channel subfamily A regulatory beta subunit 2): S31 IyStRYGsPKRQLQF (in vivo and in vitro, human kinase); S9 YPESTTGsPARLSLR (in vivo and in vitro, human kinase)
- Map2 (microtubule-associated protein 2): S136 ETVNLPPsPPPSPAS (in vitro, human kinase); S136 ETVNLPPsPPPsPAS (in vitro, human kinase)
- Nr3c1 (nuclear receptor subfamily 3, group C, member 1): S224 DLEFSAGsPSKDTNE in GCR (in vitro, human kinase); S232 PSKDTNEsPWRSDLL in GCR (in vitro, human kinase)
- Pklr (pyruvate kinase L/R): S113 ATESFATsPLSYRPV in PK (in vitro)
- Rtn4 (reticulon 4): S16 LVSSSTDsPPRPPPA (in vitro, human kinase)

Kinase: Cdk2 (cyclin dependent kinase 2)
